References for The Mitochondrial Pyruvate Carrier (MPC) Family (TC 2.A.105)
============================================================

Bricker, D.K., E.B. Taylor, J.C. Schell, T. Orsak, A. Boutron, Y.C. Chen, J.E. Cox, C.M. Cardon, J.G. Van Vranken, N. Dephoure, C. Redin, S. Boudina, S.P. Gygi, M. Brivet, C.S. Thummel, and J. Rutter. (2012). A mitochondrial pyruvate carrier required for pyruvate uptake in yeast, Drosophila, and humans. Science 337: 96-100.
Cunningham, C.N. and J. Rutter. (2020). 20,000 picometers under the OMM: diving into the vastness of mitochondrial metabolite transport. EMBO Rep 21: e50071.
Gyimesi, G. and M.A. Hediger. (2020). Sequence Features of Mitochondrial Transporter Protein Families. Biomolecules 10:.
Gyimesi, G. and M.A. Hediger. (2022). Systematic in silico discovery of novel solute carrier-like proteins from proteomes. PLoS One 17: e0271062.
Herzig, S., E. Raemy, S. Montessuit, J.L. Veuthey, N. Zamboni, B. Westermann, E.R. Kunji, and J.C. Martinou. (2012). Identification and functional expression of the mitochondrial pyruvate carrier. Science 337: 93-96.
Huang, Y., X. Peng, H. Zhang, M. Pan, X. Su, G. Li, and Q. Zhang. (2024). Design, synthesis and biological evaluation of novel cyano-cinnamate derivatives as mitochondrial pyruvate carrier inhibitors. Bioorg Med Chem Lett 112: 129923.
Li, L., M. Wen, C. Run, B. Wu, and B. OuYang. (2022). Experimental Investigations on the Structure of Yeast Mitochondrial Pyruvate Carriers. Membranes (Basel) 12:.
Maram, L., J.M. Michael, H. Politte, V.S. Srirama, A. Hadji, M. Habibi, M.O. Kelly, R.T. Brookheart, B.N. Finck, L. Hegazy, K.S. McCommis, and B. Elgendy. (2025). Advancing mitochondrial therapeutics: Synthesis and pharmacological evaluation of pyrazole-based inhibitors targeting the mitochondrial pyruvate carrier. Eur J Med Chem 283: 117150.
McCommis, K.S. and B.N. Finck. (2015). Mitochondrial pyruvate transport: a historical perspective and future research directions. Biochem. J. 466: 443-454.
Politte, H., L. Maram, and B. Elgendy. (2025). Advances in the Development of Mitochondrial Pyruvate Carrier Inhibitors for Therapeutic Applications. Biomolecules 15:.
Rampelt, H., I. Sucec, B. Bersch, P. Horten, I. Perschil, J.C. Martinou, M. van der Laan, N. Wiedemann, P. Schanda, and N. Pfanner. (2020). The mitochondrial carrier pathway transports non-canonical substrates with an odd number of transmembrane segments. BMC Biol 18: 2.
Tavoulari, S., M. Sichrovsky, and E.R.S. Kunji. (2023). Fifty years of the mitochondrial pyruvate carrier: New insights into its structure, function, and inhibition. Acta Physiol (Oxf) e14016. [Epub: Ahead of Print]
Vadvalkar, S.S., S. Matsuzaki, C.A. Eyster, J.R. Giorgione, L.B. Bockus, C.S. Kinter, M. Kinter, and K.M. Humphries. (2017). Decreased Mitochondrial Pyruvate Transport Activity in the Diabetic Heart: ROLE OF MITOCHONDRIAL PYRUVATE CARRIER 2 (MPC2) ACETYLATION. J. Biol. Chem. 292: 4423-4433.
Zhao, S., Y. Zhang, S. Bao, L. Jiang, Q. Li, Y. Kong, and J. Cao. (2024). A novel HMGA2/MPC-1/mTOR signaling pathway promotes cell growth via facilitating Cr (VI)-induced glycolysis. Chem Biol Interact 399: 111141.
Zou, H., Y. Yin, K. Xiong, X. Luo, Z. Sun, B. Mao, Q. Xie, M. Tan, and R. Kong. (2024). Mitochondrial Pyruvate Carrier 1 as a Novel Prognostic Biomarker in Non-Small Cell Lung Cancer. Technol Cancer Res Treat 23: 15330338241282080.